Ang2 (MGI:MGI:104984)
Organism: Mus musculus
Type: Gene Ontology causal activity model

Annotated activities:
- Ang2 has RNA nuclease activity [PMID 23170778]
- Ang2 acts causally upstream of or within cellular response to glucose stimulus [PMID 17670746]